lead nitrate
Danio rerio, Comparative Toxicogenomics Database, MeSH C017461

Lead nitrate results in increased expression of mRNA:
- abcc5 (PMID 20869459)

Interactions in context:
- [lead nitrate results in increased abundance of Lead] which results in increased expression of ABCB4 mRNA (PMID 31617658)
- [lead nitrate results in increased abundance of Lead] which results in increased expression of ABCC1 mRNA (PMID 31617658)
- [lead nitrate results in increased abundance of Lead] which results in increased expression of CYP1A mRNA (PMID 31617658)
- [lead nitrate results in increased abundance of Lead] which results in increased expression of GSTP1 mRNA (PMID 31617658)
- [lead nitrate results in increased abundance of Lead] which results in decreased expression of MIR122 mRNA (PMID 31617658)
- [lead nitrate results in increased abundance of Lead] which results in increased expression of NFE2L2A mRNA (PMID 31617658)
- [lead nitrate results in increased abundance of Lead] which results in increased expression of NR1I2 mRNA (PMID 31617658)

Effects on cell and tissue processes:
- [lead nitrate results in increased abundance of Lead] which results in decreased cellular metabolic process, in Fibroblasts, Cell Line (PMID 31617658)
- lead nitrate results in increased positive regulation of leukocyte proliferation, in Neutrophils (PMID 29902668)
- [lead nitrate results in increased abundance of Lead] which results in increased reactive oxygen species biosynthetic process, in Fibroblasts, Cell Line (PMID 31617658)
- [[lead nitrate results in increased abundance of Lead] which results in increased reactive oxygen species biosynthetic process] which results in increased abundance of Reactive Oxygen Species, in Fibroblasts, Cell Line (PMID 31617658)
